Oxidative metabolism of ethanol
The Purinergic P2X7 Receptor-NLRP3 Inflammasome Pathway: A New Target in Alcoholic Liver Disease?. Brendan Le Daré, et al. Int J Mol Sci. 2021 Feb;22(4):2139. PMC7926651, Figure 2

Oxidative metabolism of ethanol. ADH: Alcohol dehydrogenase; ALDH: Aldehyde dehydrogenase; CYP: Cytochrome P450.

Possible Homo sapiens genes, matched automatically to the figure's text: ADH1C, ADH6, ADH1A, ADH1B, ADH4, ADH5, ADH7, ADHFE1, ALDH1A1, ALDH2, ALDH1A3, ALDH9A1, ALDH5A1, ALDH3A1, ALDH3B1, ALDH3A2, ALDH7A1, ALDH1A2
